Reactions with no subsystem in Azotobacter vinelandii (part 4 of 9)
Subsystem of Tec-Campos2020 - Azotobacter vinelandii DJ metabolism (BioModels MODEL2204190001), a genome-scale metabolic model of Azotobacter vinelandii. It holds 1336 reactions and 902 genes.

- Glycerol 3-phosphate + CDP-1,2-didodecanoylglycerol => H+ + Phosphatidylglycerophosphate (didodecanoyl, n-C12:0) + CMP in the cytosol. Phosphatidylglycerol synthase (n-C12:0) (EC 2.7.8.5), encoded by Avin_25050.
- H2O + Phosphatidylglycerophosphate (didodecanoyl, n-C12:0) => Phosphate + Phosphatidylglycerol (didodecanoyl, n-C12:0) in the cytosol. Phosphatidylglycerol phosphate phosphatase (n-C14:0) (EC 3.1.3.27), encoded by Avin_06780.
- L-Serine + CDP-1,2-didodecanoylglycerol => H+ + Phosphatidylserine (didodecanoyl, n-C12:0) + CMP in the cytosol. Phosphatidylserine syntase (n-C12:0) (EC 2.7.8.8), encoded by Avin_42490.
- H+ + Phosphatidylserine (didodecanoyl, n-C12:0) => Phosphatidylethanolamine (didodecanoyl, n-C12:0) + CO2 in the cytosol. Phosphatidylserine decarboxylase (n-C12:0) (EC 4.1.1.65), encoded by Avin_07440.
- 2 H+ + 2 Flavodoxin reduced + CTP => DCTP + H2O + 2 Flavodoxin semi oxidized in the cytosol. Ribonucleoside-triphosphate reductase (CTP) (flavodoxin), encoded by (Avin_07740 and Avin_01710) or (Avin_32110 and Avin_32510 and Avin_38470) or (Avin_45950 and Avin_07740).
- 2 Flavodoxin semi oxidized + NADPH => H+ + 2 Flavodoxin reduced + NADP+ in the cytosol. Flavodoxin reductase (NADPH), encoded by (Avin_07740 and Avin_01710) or Avin_32110.
- 2 H+ + 2 Flavodoxin reduced + ATP => DATP + H2O + 2 Flavodoxin semi oxidized in the cytosol. Ribonucleoside-triphosphate reductase (ATP) (flavodoxin), encoded by (Avin_07740 and Avin_01710) or (Avin_32110 and Avin_32510 and Avin_38470) or (Avin_45950 and Avin_07740).
- H+ + 2 Flavodoxin reduced + S-Adenosyl-L-methionine + Diploptene <=> L-Methionine + 2 Flavodoxin semi oxidized + Adenosylhopane in the cytosol. Diploptene adenosyltransferase and reductase, encoded by Avin_20630.
- L-Methionine + ATP + TRNA(Met) => Diphosphate + AMP + L-Methionyl-tRNA (Met) in the cytosol. Methionyl-tRNA synthetase (EC 6.1.1.10), encoded by Avin_19280.
- 2 H+ + 2 Flavodoxin reduced + GTP => H2O + 2 Flavodoxin semi oxidized + DGTP in the cytosol. Ribonucleoside-triphosphate reductase (GTP) (flavodoxin), encoded by (Avin_07740 and Avin_01710) or (Avin_32110 and Avin_32510 and Avin_38470) or (Avin_45950 and Avin_07740).
- DGDP + ATP <=> ADP + DGTP in the cytosol. Nucleoside-diphosphate kinase (ATP:dGDP) (EC 2.7.4.6), encoded by Avin_39280 or Avin_40330.
- H2O + DGTP => H+ + Diphosphate + DGMP in the cytosol. Nucleoside triphosphate pyrophosphorylase (dgtp) (EC 3.6.1.-, 3.6.1.19, 3.6.1.9), encoded by Avin_36950.
- ATP + DGMP <=> ADP + DGDP in the cytosol. Deoxyguanylate kinase (dGMP:ATP) (EC 2.7.4.12, 2.7.4.13, 2.7.4.8), encoded by Avin_02830.
- DGMP + H2O => Phosphate + Deoxyguanosine in the cytosol. 5'-nucleotidase (dGMP) (EC 3.1.3.5, 3.1.3.89), encoded by Avin_38710.
- H2O + DGTP => Inorganic triphosphate + Deoxyguanosine in the cytosol. Nucleoside triphosphate tripolyhydrolase (EC 3.1.5.1), encoded by Avin_18700.
- 2 H+ + 2 Flavodoxin reduced + UTP => DUTP + H2O + 2 Flavodoxin semi oxidized in the cytosol. Ribonucleoside-triphosphate reductase (UTP) (flavodoxin), encoded by (Avin_07740 and Avin_01710) or (Avin_32110 and Avin_32510 and Avin_38470) or (Avin_45950 and Avin_07740).
- CTP + Flavodoxin (reduced) - obsolete => DCTP + H2O + Flavodoxin (oxidized) - obsolete in the cytosol. Ribonucleoside-triphosphate reductase (CTP) (flavodoxin), encoded by (Avin_07740 and Avin_01710) or (Avin_32110 and Avin_32510 and Avin_38470) or (Avin_45950 and Avin_07740).
- H+ + NADPH + Flavodoxin (oxidized) - obsolete => NADP+ + Flavodoxin (reduced) - obsolete in the cytosol. Flavodoxin reductase (NADPH) (EC 1.19.1.1, 1.19.1.), encoded by (Avin_07740 and Avin_01710) or Avin_32110.
- ATP + Flavodoxin (reduced) - obsolete => DATP + H2O + Flavodoxin (oxidized) - obsolete in the cytosol. Ribonucleoside-triphosphate reductase (ATP) (flavodoxin), encoded by (Avin_07740 and Avin_01710) or (Avin_32110 and Avin_32510 and Avin_38470) or (Avin_45950 and Avin_07740).
- GTP + Flavodoxin (reduced) - obsolete => H2O + DGTP + Flavodoxin (oxidized) - obsolete in the cytosol. Ribonucleoside-triphosphate reductase (GTP) (flavodoxin), encoded by (Avin_07740 and Avin_01710) or (Avin_32110 and Avin_32510 and Avin_38470) or (Avin_45950 and Avin_07740).
- UTP + Flavodoxin (reduced) - obsolete => DUTP + H2O + Flavodoxin (oxidized) - obsolete in the cytosol. Ribonucleoside-triphosphate reductase (UTP) (flavodoxin), encoded by (Avin_07740 and Avin_01710) or (Avin_32110 and Avin_32510 and Avin_38470) or (Avin_45950 and Avin_07740).
- CTP + 4-Amino-5-hydroxymethyl-2-methylpyrimidine => H+ + 4-Amino-2-methyl-5-phosphomethylpyrimidine + CDP in the cytosol. Hydroxymethylpyrimidine kinase (CTP), encoded by Avin_09270.
- 2-Oxoglutarate + L-Phenylalanine <=> Phenylpyruvate + L-Glutamate in the cytosol. Phenylalanine transaminase (EC 2.6.1.1, 2.6.1.5, 2.6.1.57), encoded by Avin_21440 or Avin_12940 or Avin_15840 or Avin_20090 or Avin_44880.
- 2-Oxoglutarate + N2-Acetyl-L-ornithine <=> N-Acetyl-L-glutamate 5-semialdehyde + L-Glutamate in the cytosol. Acetylornithine transaminase (EC 2.6.1.11), encoded by Avin_34500 or Avin_46670.
- N-Acetyl-L-glutamate 5-semialdehyde + Phosphate + NADP+ <=> H+ + NADPH + N-Acetyl-L-glutamyl 5-phosphate in the cytosol. N-acetyl-g-glutamyl-phosphate reductase (EC 1.2.1.38), encoded by Avin_46040.
- N-Acetyl-L-glutamate 5-semialdehyde + H2O => Acetate + L-Glutamate 5-semialdehyde in the cytosol. N-acetylornithine deacetylase, encoded by Avin_04910.
- ATP + L-Glutamate + Dihydropteroate => H+ + ADP + Phosphate + 7,8-Dihydrofolate in the cytosol. Dihydrofolate synthase (EC 6.3.2.12, 6.3.2.17), encoded by Avin_34180.
- ATP + L-Glutamate + Putrescine => H+ + ADP + Phosphate + Gamma-glutamyl-putrescine in the cytosol. Gamma glutamyl putrescine synthase (EC 6.3.1.11), encoded by Avin_48880.
- O2 + Gamma-glutamyl-putrescine + H2O => Ammonium + Hydrogen peroxide + Gamma-glutamyl-gamma-butyraldehyde in the cytosol. Gamma glutamyl putrescine oxidase, encoded by Avin_20380 or Avin_48010.
- NADP+ + H2O + Gamma-glutamyl-gamma-butyraldehyde <=> Gamma-glutamyl-gamma aminobutyric acid + 2 H+ + NADPH in the cytosol. Gamma-glutamyl-gamma aminobutyric acid dehydrogenase (EC 1.2.1.-), encoded by Avin_18440 or Avin_48030.
- Gamma-glutamyl-gamma aminobutyric acid + H2O => L-Glutamate + 4-Aminobutanoate in the cytosol. Gamma-glutamyl-gamma-aminobutyric acid hydrolase (EC 3.5.1.94), encoded by Avin_48870.
- L-Glutamate + 3-(Imidazol-4-yl)-2-oxopropyl phosphate => 2-Oxoglutarate + L-Histidinol phosphate in the cytosol. Histidinol-phosphate transaminase (EC 2.6.1.9), encoded by Avin_12940.
- 2-Oxoglutarate + O2 + Taurine => H+ + Sulfite + Aminoacetaldehyde + Succinate + CO2 in the cytosol. Taurine dioxygenase (EC 1.14.11.17), encoded by Avin_22390 or Avin_30930.
- ATP + Succinate + CoA <=> ADP + Phosphate + Succinyl-CoA in the cytosol. Succinyl-CoA synthetase (ADP-forming) (EC 6.2.1.5), encoded by Avin_29730 and Avin_29740.
- Succinyl-CoA + 3-Oxoadipate => 3-Oxoadipyl-CoA + Succinate in the cytosol. 3-oxoadipate CoA-transferase (EC 2.8.3.6), encoded by Avin_17570 or (Avin_51600 and Avin_17560) or Avin_51590.
- NAD+ + (3S)-3-Hydroxyadipyl-CoA <=> H+ + 3-Oxoadipyl-CoA + NADH in the cytosol. 3-hydroxyadipyl-CoA dehydrogenase (NAD+) (EC 1.1.1.157, 1.1.1.35), encoded by Avin_25220.
- 3-Oxoadipyl-CoA + CoA => Acetyl-CoA + Succinyl-CoA in the cytosol. 3-oxoadipyl-CoA thiolase (EC 2.3.1.16, 2.3.1.174), encoded by Avin_14450 or Avin_16380 or Avin_23640 or Avin_38200 or Avin_51560.
- D-Glucosamine 1-phosphate + Acetyl-CoA => H+ + N-Acetyl-D-glucosamine 1-phosphate + CoA in the cytosol. Glucosamine-1-phosphate N-acetyltransferase (EC 2.3.1.157, 2.3.1.4), encoded by Avin_51790.
- Acetyl-CoA + Tetradecanoyl-CoA (n-C14:0CoA) <=> 3-Oxohexadecanoyl-CoA + CoA in the cytosol. Acetyl-CoA C-acyltransferase (tetradecanoyl-CoA) (r) (EC 2.3.1.155, 2.3.1.16, 2.3.1.9), encoded by Avin_14450 or Avin_23640 or Avin_38200 or Avin_51560.
- H+ + 3-Oxohexadecanoyl-CoA + NADH <=> NAD+ + (S)-3-Hydroxyhexadecanoyl-CoA in the cytosol. 3-hydroxyacyl-CoA dehydrogenase (3-oxohexadecanoyl-CoA) (EC 1.1.1.211, 1.1.1.35), encoded by Avin_14440 or Avin_16390 or Avin_17350 or Avin_25220 or Avin_14440 or Avin_16390 or Avin_17350 or Avin_25220.
- (S)-3-Hydroxyhexadecanoyl-CoA <=> H2O + Trans-Hexadec-2-enoyl-CoA in the cytosol. 3-hydroxyacyl-CoA dehydratase (3-hydroxyhexadecanoyl-CoA) (EC 4.2.1.17, 4.2.1.74), encoded by Avin_14440 or Avin_16390.
- Palmitoyl-CoA (n-C16:0CoA) + FAD <=> FADH2 + Trans-Hexadec-2-enoyl-CoA in the cytosol. Acyl-CoA dehydrogenase (hexadecanoyl-CoA) (EC 1.3.3.6, 1.3.8.7, 1.3.8.8), encoded by Avin_15490.
- Hexadecenoyl-CoA (n-C16:1CoA) <=> Trans-Hexadec-2-enoyl-CoA in the cytosol. 3-cis-2-trans-enoyl-CoA isomerase (EC 5.3.3.8), encoded by Avin_14440 or Avin_16390.
- Acetyl-CoA + Hexanoyl-CoA (n-C6:0CoA) <=> 3-Oxooctanoyl-CoA + CoA in the cytosol. Acetyl-CoA C-acyltransferase (hexanoyl-CoA) (r) (EC 2.3.1.9), encoded by Avin_14450 or Avin_23640 or Avin_38200 or Avin_51560.
- H+ + 3-Oxooctanoyl-CoA + NADH <=> NAD+ + (S)-3-Hydroxyoctanoyl-CoA in the cytosol. 3-hydroxyacyl-CoA dehydrogenase (3-oxooctanoyl-CoA) (EC 1.1.1.211, 1.1.1.35), encoded by Avin_14440 or Avin_16390 or Avin_17350 or Avin_25220.
- (S)-3-Hydroxyoctanoyl-CoA <=> H2O + Trans-Oct-2-enoyl-CoA in the cytosol. 3-hydroxyacyl-CoA dehydratase (3-hydroxyoctanoyl-CoA) (EC 4.2.1.17, 4.2.1.74), encoded by Avin_14440 or Avin_16390.
- Octanoyl-CoA (n-C8:0CoA) + FAD <=> FADH2 + Trans-Oct-2-enoyl-CoA in the cytosol. Acyl-CoA dehydrogenase (octanoyl-CoA) (EC 1.3.3.6, 1.3.8.7, 1.3.8.8), encoded by Avin_15490.
- Acetyl-CoA + Octanoyl-CoA (n-C8:0CoA) <=> 3-Oxodecanoyl-CoA + CoA in the cytosol. Acetyl-CoA C-acyltransferase (octanoyl-CoA) (r) (EC 2.3.1.16, 2.3.1.9), encoded by Avin_14450 or Avin_23640 or Avin_38200 or Avin_51560.
- H+ + 3-Oxodecanoyl-CoA + NADH <=> NAD+ + (S)-3-Hydroxydecanoyl-CoA in the cytosol. 3-hydroxyacyl-CoA dehydrogenase (3-oxodecanoyl-CoA) (EC 1.1.1.211, 1.1.1.35), encoded by Avin_14440 or Avin_16390 or Avin_17350 or Avin_25220 or Avin_14440 or Avin_16390 or Avin_17350 or Avin_25220.
- (S)-3-Hydroxydecanoyl-CoA <=> Trans-Dec-2-enoyl-CoA + H2O in the cytosol. 3-hydroxyacyl-CoA dehydratase (3-hydroxydecanoyl-CoA) (EC 4.2.1.17, 4.2.1.74), encoded by Avin_14440 or Avin_16390.
- Decanoyl-CoA (n-C10:0CoA) + FAD <=> FADH2 + Trans-Dec-2-enoyl-CoA in the cytosol. Acyl-CoA dehydrogenase (decanoyl-CoA) (EC 1.3.99.3), encoded by Avin_15490.
- Acetyl-CoA + Decanoyl-CoA (n-C10:0CoA) <=> 3-Oxododecanoyl-CoA + CoA in the cytosol. Acetyl-CoA C-acyltransferase (decanoyl-CoA) (r) (EC 2.3.1.9), encoded by Avin_14450 or Avin_23640 or Avin_38200 or Avin_51560.
- H+ + 3-Oxododecanoyl-CoA + NADH <=> NAD+ + (S)-3-Hydroxydodecanoyl-CoA in the cytosol. 3-hydroxyacyl-CoA dehydrogenase (3-oxododecanoyl-CoA) (EC 1.1.1.211, 1.1.1.35), encoded by Avin_14440 or Avin_16390 or Avin_17350 or Avin_25220 or Avin_14440 or Avin_16390 or Avin_17350 or Avin_25220.
- (S)-3-Hydroxydodecanoyl-CoA <=> H2O + Trans-Dodec-2-enoyl-CoA in the cytosol. 3-hydroxyacyl-CoA dehydratase (3-hydroxydodecanoyl-CoA) (EC 4.2.1.17, 4.2.1.74), encoded by Avin_14440 or Avin_16390.
- Dodecanoyl-CoA (n-C12:0CoA) + FAD <=> FADH2 + Trans-Dodec-2-enoyl-CoA in the cytosol. Acyl-CoA dehydrogenase (dodecanoyl-CoA) (EC 1.3.3.6, 1.3.8.7, 1.3.8.8), encoded by Avin_15490.
- Acetyl-CoA + Dodecanoyl-CoA (n-C12:0CoA) <=> 3-Oxotetradecanoyl-CoA + CoA in the cytosol. Acetyl-CoA C-acyltransferase (dodecanoyl-CoA) (r) (EC 2.3.1.16, 2.3.1.9), encoded by Avin_14450 or Avin_23640 or Avin_38200 or Avin_51560.
- H+ + 3-Oxotetradecanoyl-CoA + NADH <=> NAD+ + (S)-3-Hydroxytetradecanoyl-CoA in the cytosol. 3-hydroxyacyl-CoA dehydrogenase (3-oxotetradecanoyl-CoA) (EC 1.1.1.211, 1.1.1.35), encoded by Avin_14440 or Avin_16390 or Avin_17350 or Avin_25220 or Avin_14440 or Avin_16390 or Avin_17350 or Avin_25220.
- (S)-3-Hydroxytetradecanoyl-CoA <=> H2O + Trans-Tetradec-2-enoyl-CoA in the cytosol. 3-hydroxyacyl-CoA dehydratase (3-hydroxytetradecanoyl-CoA) (EC 4.2.1.17, 4.2.1.74), encoded by Avin_17350 or Avin_14440 or Avin_16390 or Avin_17620 or Avin_10710 or Avin_13550.
- Tetradecanoyl-CoA (n-C14:0CoA) + FAD <=> FADH2 + Trans-Tetradec-2-enoyl-CoA in the cytosol. Acyl-CoA dehydrogenase (tetradecanoyl-CoA) (EC 1.3.3.6, 1.3.8.7, 1.3.8.8), encoded by Avin_15490.
- Tetradecenoyl-CoA (n-C14:1CoA) <=> Trans-Tetradec-2-enoyl-CoA in the cytosol. 3-cis-2-trans-enoyl-CoA isomerase (EC 5.3.3.8), encoded by Avin_14440 or Avin_16390.
- Acetyl-CoA + L-Glutamate => H+ + N-Acetyl-L-glutamate + CoA in the cytosol. N-acetylglutamate synthase (EC 2.3.1.1), encoded by Avin_04920.
- ATP + N-Acetyl-L-glutamate => ADP + N-Acetyl-L-glutamyl 5-phosphate in the cytosol. Acetylglutamate kinase (EC 2.7.2.8), encoded by Avin_02900.
- L-Glutamate + N2-Acetyl-L-ornithine <=> Ornithine + N-Acetyl-L-glutamate in the cytosol. Ornithine transacetylase (EC 2.3.1.35), encoded by Avin_13350.
- Carbamoyl phosphate + Ornithine <=> H+ + L-Citrulline + Phosphate in the cytosol. Ornithine carbamoyltransferase (EC 2.1.3.3), encoded by Avin_14030.
- L-Citrulline + L-Aspartate + ATP => H+ + N(omega)-(L-Arginino)succinate + Diphosphate + AMP in the cytosol. Argininosuccinate synthase (EC 6.3.4.5), encoded by Avin_14080.
- N(omega)-(L-Arginino)succinate <=> L-Arginine + Fumarate in the cytosol. Argininosuccinate lyase (EC 4.3.2.1), encoded by Avin_47620.
- H+ + L-Arginine => Agmatine + CO2 in the cytosol. Arginine decarboxylase (EC 4.1.1.19), encoded by Avin_29580 or Avin_07050.
- H2O + Agmatine => H+ + Ammonium + N-Carbamoylputrescine in the cytosol. Agmatine deaminase (EC 3.5.3.12), encoded by Avin_48750.
- 2 H+ + 2 H2O + N-Carbamoylputrescine => Ammonium + Bicarbonate + Putrescine in the cytosol. N-carbamoylputrescine amidohydrolase, encoded by Avin_48890.
- 2 ATP + L-Glutamine + Bicarbonate + H2O => 2 H+ + 2 ADP + Phosphate + Carbamoyl phosphate + L-Glutamate in the cytosol. Carbamoyl-phosphate synthase (glutamine-hydrolysing) (EC 6.3.5.5), encoded by Avin_42940 and Avin_42930.
- L-Aspartate + Carbamoyl phosphate => H+ + Phosphate + N-Carbamoyl-L-aspartate in the cytosol. Aspartate carbamoyltransferase (EC 2.1.3.2), encoded by Avin_03120.
- (S)-Dihydroorotate + H2O <=> H+ + N-Carbamoyl-L-aspartate in the cytosol. Dihydroorotase (EC 3.5.2.3), encoded by Avin_14070.
- NADP+ + L-Glutamate + H2O <=> H+ + 2-Oxoglutarate + Ammonium + NADPH in the cytosol. Glutamate dehydrogenase (NADP) (EC 1.4.1.13, 1.4.1.3, 1.4.1.4), encoded by Avin_45200 and Avin_45210.
- 2-Oxoglutarate + N2-Succinyl-L-ornithine => N2-Succinyl-L-glutamate 5-semialdehyde + L-Glutamate in the cytosol. Succinylornithine transaminase (EC 2.6.1.81), encoded by Avin_34500.
- 2-Oxoglutarate + L-Tyrosine <=> 3-(4-Hydroxyphenyl)pyruvate + L-Glutamate in the cytosol. Tyrosine transaminase (EC 2.6.1.1, 2.6.1.5, 2.6.1.57), encoded by Avin_21440 or Avin_12940 or Avin_15840 or Avin_20090 or Avin_44880.
- Ammonium + ATP + L-Glutamate => H+ + ADP + Phosphate + L-Glutamine in the cytosol. Glutamine synthetase (EC 6.3.1.2), encoded by Avin_45850.
- ATP + L-Glutamine + Xanthosine 5'-phosphate + H2O => 2 H+ + Diphosphate + L-Glutamate + GMP + AMP in the cytosol. GMP synthase (EC 6.3.5.2), encoded by Avin_39720.
- L-Glutamate + UDP-4-keto-pyranose <=> 2-Oxoglutarate + Uridine 5''-diphospho-{beta}-4-deoxy-4-amino-L-arabinose in the cytosol. UDP-4''-ketopentose:UDP-4-amino-4-deoxy-L-arabinose aminotransferase (EC 2.6.1.87), encoded by Avin_29870.
- NAD+ + (S)-2-Hydroxyglutarate <=> H+ + 2-Oxoglutarate + NADH in the cytosol. (S)-alpha-hydroxyglutarate dehydrogenase (EC 1.1.1.272, 1.1.1.399, 1.1.1.), encoded by Avin_48330.
- H+ + 2-Oxoglutarate + L-Glutamine + NADPH => NADP+ + 2 L-Glutamate in the cytosol. Glutamate synthase (NADPH) (EC 1.4.1.13), encoded by Avin_45200 and Avin_45210.
- 2-Oxoglutarate + 5-Aminopentanoate <=> L-Glutamate + 5-Oxopentanoate in the cytosol. 5-aminopentanoate:2-oxoglutarate aminotransferase (EC 2.6.1.48), encoded by Avin_46670.
- L-Glutamate + 4-Methylthio-2-oxobutanoate => H+ + 2-Oxoglutarate + L-Methionine in the cytosol. Methionine transaminase (EC 2.6.1.5, 2.6.1.57), encoded by Avin_20090.
- NAD+ + (R)-2-Hydroxyglutarate <=> H+ + 2-Oxoglutarate + NADH in the cytosol. (R)-alpha-hydroxyglutarate dehydrogenase, encoded by Avin_48330.
- 2-Oxoglutarate + L-Cysteine => L-Glutamate + Mercaptopyruvate in the cytosol. Cysteine transaminase (EC 2.6.1.1, 2.6.1.3), encoded by Avin_20090.
- 2-Oxoglutarate + L-Tryptophan <=> L-Glutamate + Indolepyruvate in the cytosol. Tryptophan transaminase (EC 2.6.1.27), encoded by Avin_20090 or Avin_20090.
- L-Glutamate + UDP-2-acetamido-2-deoxy-alpha-D-ribo-hexopyranos-3-ulose <=> 2-Oxoglutarate + UDP-2-N-acetylglucose-2,3-diamine in the cytosol. UDP-2-acetamido-2-deoxy-alpha-D-ribo-hexopyranos-3-ulose 3-aminotransferase, encoded by Avin_30070.
- H+ + 2-Oxoglutarate + L-Glutamine + NADH => NAD+ + 2 L-Glutamate in the cytosol. Glutamate synthase  NADH2 (EC 1.4.1.14), encoded by Avin_45210 and Avin_51740 and Avin_04480 and Avin_04500 and Avin_45210.
- ATP + L-Glutamate + TRNA(Gln) => Diphosphate + AMP + L-Glutamyl-tRNA(Gln) in the cytosol. Glutamyl-tRNA synthetase (Gln) (EC 6.1.1.24), encoded by Avin_19950.
- H+ + L-Glutamate => 4-Aminobutanoate + CO2 in the cytosol. Glutamate Decarboxylase (EC 4.1.1.15), encoded by Avin_06890.
- NAD+ + L-Glutamate + H2O <=> H+ + 2-Oxoglutarate + Ammonium + NADH in the cytosol. Glutamate dehydrogenase  NAD (EC 1.4.1.2, 1.4.1.3, 1.4.1.4), encoded by Avin_18690.
- 2-Oxoglutarate + Acetyl-CoA + H2O => H+ + CoA + 2 Hydroxybutane 1 2 4 tricarboxylate in the cytosol. Homocitrate synthase, encoded by Avin_01640.
- 2-Oxoglutarate + L Ornithine => L-Glutamate + L-Glutamate 5-semialdehyde in the cytosol. Ornithine transaminase (EC 2.6.1.13), encoded by Avin_04730.
- Hydrogen cyanide + Mercaptopyruvate => H+ + Thiocyanate + Pyruvate in the cytosol. 3-mercaptopyruvate sulfurtransferase (EC 2.8.1.2), encoded by Avin_32550.
- NAD+ + H2O + 5-Oxopentanoate <=> 2 H+ + NADH + Glutarate in the cytosol. Glutarate-semialdehyde:NAD+ oxidoreductase (EC 1.2.1.20), encoded by Avin_18440 or Avin_32220 or Avin_49080.
- ATP + CoA + Glutarate => ADP + Phosphate + Glutaryl-CoA mitochondria in the cytosol. Glutaryl-CoA synthetase (EC 6.2.1.6), encoded by Avin_29730.
- H+ + FAD + Glutaryl-CoA mitochondria => FADH2 + Crotonoyl-CoA + CO2 in the cytosol. Glutaryl-CoA dehydrogenase (citosol) (EC 1.3.8.6, 1.3.99.7), encoded by Avin_24930.
- CoA + 3-Oxopimeloyl-CoA <=> 5 H+ + Acetyl-CoA + Glutaryl-CoA mitochondria in the cytosol. Oxopimelylcoa:glutarylcoa acyltransferase (EC 2.3.1, 2.3.1.16), encoded by Avin_14450 or Avin_16380 or Avin_23640 or Avin_38200 or Avin_51560.
- 2 Acetyl-CoA <=> Acetoacetyl-CoA + CoA in the cytosol. Acetyl-CoA C-acetyltransferase (EC 2.3.1.9), encoded by Avin_07370 or Avin_14260 or Avin_14450 or Avin_16380 or Avin_17360 or Avin_23640 or Avin_51560 or Avin_07370 or Avin_14450.
- Acetoacetate + Succinyl-CoA <=> Acetoacetyl-CoA + Succinate in the cytosol. 3-oxoacid CoA-transferase (Succinyl-CoA: acetoacetate) (EC 2.8.3.5), encoded by (Avin_17560 and Avin_17570) or (Avin_51590 and Avin_51600).
- H+ + Acetoacetyl-CoA + NADPH => NADP+ + (R)-3-Hydroxybutyryl-CoA in the cytosol. Acetoacetyl CoA reductase (EC 1.1.1.36), no gene assigned.
- (R)-3-Hydroxybutyryl-CoA + Growing PHB granule => CoA + PHB granule in the cytosol. PHB synthetasa, encoded by Avin_46290 or Avin_23630 or Avin_27080.
- Ubiquinone-8 + Succinate => Ubiquinol-8 + Fumarate in the cytosol. Succinate dehydrogenase (irreversible), encoded by Avin_29810 and Avin_29800 and Avin_29790 and Avin_29780.
- (S)-2-[5-Amino-1-(5-phospho-D-ribosyl)imidazole-4-carboxamido]succinate <=> 5-Amino-1-(5-Phospho-D-ribosyl)imidazole-4-carboxamide + Fumarate in the cytosol. Adenylosuccinate lyase (EC 4.3.2.2), encoded by Avin_28380.
- L-Aspartate + Fumarate => H+ + Iminoaspartate + Succinate in the cytosol. L-aspartate oxidase (EC 1.5.99), encoded by Avin_13650.
- D-Lactate + Succinyl-CoA <=> Succinate + Lactoyl-CoA in the cytosol. Succinyl:D-lactate coenzyme A transferase, encoded by Avin_16440 or Avin_16700 or Avin_18740.
- Succinate + FAD <=> FADH2 + Fumarate in the cytosol. Succinate dehydrogenase (EC 1.3.5.1), encoded by Avin_29770.
- N6-(1,2-Dicarboxyethyl)-AMP <=> Fumarate + AMP in the cytosol. Adenylsuccinate lyase (EC 4.3.2.2), encoded by Avin_28380.
- FADH2 + Fumarate => Succinate + FAD in the cytosol. FRD (EC 1.3.5.1), encoded by Avin_29750.
- Acetyl-CoA + Hexanoate (n-C6:0) => Acetate + Hexanoyl-CoA (n-C6:0CoA) in the cytosol. Acetyl-CoA:hexanoate-CoA transferase (EC 2.8.3.8), encoded by Avin_17560 or (Avin_51590 and Avin_17570).
- H2O + Hexanoyl-CoA (n-C6:0CoA) => H+ + Hexanoate (n-C6:0) + CoA in the cytosol. Fatty-acid-CoA thioesterase (hexanoate), encoded by Avin_07750.
- 3-Oxooctadecanoyl-CoA + CoA <=> Acetyl-CoA + Palmitoyl-CoA (n-C16:0CoA) in the cytosol. Acetyl-CoA acyltransferase (hexadecanoyl-CoA), (r), encoded by Avin_14450 or Avin_23640 or Avin_38200 or Avin_51560.
- Acetyl-CoA + Aminomethylphosphonate => 2-N-acetamidomethylphosphonate + CoA in the cytosol. Aminoalkylphosphonate N-acetyltransferase, encoded by Avin_09370.
- Acetyl-CoA + L-Homoserine <=> CoA + O Acetyl L homoserine in the cytosol. Homoserine O trans acetylase (EC 2.3.1.31), encoded by Avin_03040.
- H+ + Acetyl-CoA + Malonyl-[acyl-carrier protein] => Acetoacetyl-ACP + CoA + CO2 in the cytosol. Beta-ketoacyl-ACP synthase (2) (EC 2.3.1.180), encoded by Avin_14940 or Avin_29060.
- H+ + Acetoacetyl-ACP + NADPH <=> NADP+ + (3R)-3-Hydroxyacyl-[acyl-carrier protein] in the cytosol. 3-oxoacyl-[acyl-carrier-protein] reductase (n-C4:0) (EC 1.1.1.100), encoded by Avin_14920 or Avin_23650.
- (3R)-3-Hydroxyacyl-[acyl-carrier protein] => H2O + But-2-enoyl-[acyl-carrier protein] in the cytosol. 3-hydroxyacyl-[acyl-carrier-protein] dehydratase (n-C4:0) (EC 4.2.1.58), encoded by Avin_29050 or Avin_38880.
- H+ + NADPH + But-2-enoyl-[acyl-carrier protein] => Butyryl-ACP (n-C4:0ACP) + NADP+ in the cytosol. Enoyl-[acyl-carrier-protein] reductase (NADPH) (n-C4:0) (EC 2.3.1.86), encoded by Avin_29690 or Avin_44040.
- H+ + Butyryl-ACP (n-C4:0ACP) + Malonyl-[acyl-carrier protein] => 3-Oxohexanoyl-[acyl-carrier protein] + CO2 + Acyl carrier protein in the cytosol. 3-oxoacyl-[acyl-carrier-protein] synthase (n-C6:0) (EC 2.3.1.86), encoded by Avin_14940 or Avin_29060.
- 3-Oxohexanoyl-[acyl-carrier protein] + H+ + NADPH <=> NADP+ + (R)-3-Hydroxyhexanoyl-[acyl-carrier protein] in the cytosol. 3-oxoacyl-[acyl-carrier-protein] reductase (n-C6:0) (EC 1.1.1.100, 2.3.1.-, 2.3.1.85), encoded by Avin_14920 or Avin_23650.
- (R)-3-Hydroxyhexanoyl-[acyl-carrier protein] => Trans-Hex-2-enoyl-[acyl-carrier protein] + H2O in the cytosol. 3-hydroxyacyl-[acyl-carrier-protein] dehydratase (n-C6:0) (EC 2.3.1.-, 2.3.1.85, 2.3.1.86), encoded by Avin_29050 or Avin_38880.
- H+ + Trans-Hex-2-enoyl-[acyl-carrier protein] + NADPH => Hexanoyl-ACP (n-C6:0ACP) + NADP+ in the cytosol. Enoyl-[acyl-carrier-protein] reductase (NADPH) (n-C6:0) (EC 2.3.1.86), encoded by Avin_29690 or Avin_44040.
- H+ + Hexanoyl-ACP (n-C6:0ACP) + Malonyl-[acyl-carrier protein] => CO2 + 3-Oxooctanoyl-[acyl-carrier protein] + Acyl carrier protein in the cytosol. 3-oxoacyl-[acyl-carrier-protein] synthase (n-C8:0) (EC 2.3.1.86), encoded by Avin_29060 or Avin_14940.
- H+ + NADPH + 3-Oxooctanoyl-[acyl-carrier protein] <=> (R)-3-Hydroxyoctanoyl-[acyl-carrier protein] + NADP+ in the cytosol. 3-oxoacyl-[acyl-carrier-protein] reductase (n-C8:0) (EC 1.1.1.100, 2.3.1.-, 2.3.1.85), encoded by Avin_14920 or Avin_23650.
- (R)-3-Hydroxyoctanoyl-[acyl-carrier protein] => Trans-Oct-2-enoyl-[acyl-carrier protein] + H2O in the cytosol. 3-hydroxyacyl-[acyl-carrier-protein] dehydratase (n-C8:0) (EC 2.3.1.-, 2.3.1.85, 2.3.1.86), encoded by Avin_29050 or Avin_38880.
- H+ + Trans-Oct-2-enoyl-[acyl-carrier protein] + NADPH => Octanoyl-ACP (n-C8:0ACP) + NADP+ in the cytosol. Enoyl-[acyl-carrier-protein] reductase (NADPH) (n-C8:0) (EC 2.3.1.86), encoded by Avin_29690 or Avin_44040.
- Octanoyl-ACP (n-C8:0ACP) + H2O => H+ + Octanoate (n-C8:0) + Acyl carrier protein in the cytosol. Fatty-acyl-ACP hydrolase (EC 3.1.2.21), encoded by Avin_37780.
- H+ + Trans-Oct-2-enoyl-[acyl-carrier protein] + NADH => NAD+ + Octanoyl-ACP (n-C8:0ACP) in the cytosol. Enoyl-[acyl-carrier-protein] reductase (NADH) (n-C8:0) (EC 2.3.1.-), encoded by Avin_29690 or Avin_44040.
- H+ + Trans-Hex-2-enoyl-[acyl-carrier protein] + NADH => NAD+ + Hexanoyl-ACP (n-C6:0ACP) in the cytosol. Enoyl-[acyl-carrier-protein] reductase (NADH) (n-C6:0) (EC 2.3.1.-), encoded by Avin_29690 or Avin_44040.
- H+ + But-2-enoyl-[acyl-carrier protein] + NADH => NAD+ + Butyryl-ACP (n-C4:0ACP) in the cytosol. Enoyl-[acyl-carrier-protein] reductase (NADH) (n-C4:0) (EC 2.3.1.-), encoded by Avin_29690 or Avin_44040.
- Acetyl-CoA + H2O + 2,3,4,5-Tetrahydrodipicolinate => CoA + N-Acetyl-L-2-amino-6-oxopimelate in the cytosol. L-2,3,4,5-tetrahydrodipicolinate N2-acetyltransferase (EC 2.3.1.-, 2.3.1.89), encoded by Avin_10860.
- CoA + S-Acetyldihydrolipoamide <=> Acetyl-CoA + Dihydrolipoamide in the cytosol. Pyruvate dehydrogenase (dihydrolipoamide) reversible (EC 2.3.1.12, 2.3.1.168), encoded by Avin_10780.
- NAD+ + Dihydrolipoamide <=> H+ + NADH + Lipoamide in the cytosol. Pyruvate dehydrogenase (dihydrolipoamide dehydrogenase) reversible (EC 1.8.1, 1.8.1.4), encoded by Avin_29730.
- H+ + 4-Methyl-2-oxopentanoate + Lipoamide <=> CO2 + S-(3-Methylbutanoyl)-dihydrolipoamide in the cytosol. 4-Methyl-2-oxopentanoate:lipoamide oxidoreductase(decarboxylating and acceptor-2-methylpropanoylating) (EC 1.2.4.4), encoded by Avin_10770.
- H+ + 3-Methyl-2-oxobutanoate + Lipoamide <=> CO2 + S-(2-Methylpropanoyl)-dihydrolipoamide in the cytosol. 3-Methyl-2-oxobutanoate:lipoamide oxidoreductase(decarboxylating and acceptor-2-methylpropanoylating) (EC 1.2.4.4), encoded by Avin_10780.
- H2O + Palmitoyl-CoA (n-C16:0CoA) => H+ + Hexadecanoate (n-C16:0) + CoA in the cytosol. Fatty-acid-CoA thioesterase (hexadecanoate) (EC 3.1.2.2, 3.1.2.22), encoded by Avin_07750.
- ATP + 2-Acyl-sn-glycero-3-phosphoethanolamine (n-C16:0) + Hexadecanoate (n-C16:0) => Diphosphate + Phosphatidylethanolamine (dihexadecanoyl, n-C16:0) + AMP in the cytosol. 2-acyl-glycerophospho-ethanolamine acyltransferase (n-C16:0) (EC 2.3.1.40), encoded by Avin_01340.
- ATP + 2-Acyl-sn-glycero-3-phosphoglycerol (n-C16:0) + Hexadecanoate (n-C16:0) => Diphosphate + Phosphatidylglycerol (dihexadecanoyl, n-C16:0) + AMP in the cytosol. 2-acyl-glycerophospho-glycerol acyltransferase (n-C16:0), encoded by Avin_01340.
- Chorismate + L-Glutamine => L-Glutamate + 4-amino-4-deoxychorismate in the cytosol. 4-amino-4-deoxychorismate synthase (EC 2.6.1.85), encoded by Avin_23160 and Avin_46130.
- 4-amino-4-deoxychorismate => H+ + Pyruvate + 4-Aminobenzoate in the cytosol. 4-aminobenzoate synthase (EC 4.1.3.38), encoded by Avin_14950 or Avin_14950.
- 6-hydroxymethyl-dihydropterin pyrophosphate + 4-Aminobenzoate => Diphosphate + Dihydropteroate in the cytosol. Dihydropteroate synthase (EC 2.5.1.15), encoded by Avin_42870.
- 4-Aminobenzoate + 2 Amino 4 hydroxy 6 hydroxymethyl 7 8 dihydropteridine diphosphate => Diphosphate + Dihydropteroate in the cytosol. Dihydropteroate synthase (EC 2.5.1.15), encoded by Avin_42860.
- L-Glutamine + H2O + 5-Phospho-alpha-D-ribose 1-diphosphate => Diphosphate + L-Glutamate + 5-Phospho-beta-D-ribosylamine in the cytosol. Glutamine phosphoribosyldiphosphate amidotransferase (EC 2.4.2.14), encoded by Avin_34150.
- L-Glutamine + 5-[(5-phospho-1-deoxyribulos-1-ylamino)methylideneamino]-1-(5-phosphoribosyl)imidazole-4-carboxamide => H+ + 5-Amino-1-(5-Phospho-D-ribosyl)imidazole-4-carboxamide + D-erythro-1-(Imidazol-4-yl)glycerol 3-phosphate + L-Glutamate in the cytosol. Imidazole-glycerol-3-phosphate synthase (EC 2.4.2.-, 4.1.3.-, 4.3.2.), encoded by Avin_04600 and Avin_04630.